# Beta-2-glycoprotein 1 (gene APOH, UniProt P02749, HMDBP01717, locus 17q23-qter); also called APC inhibitor, Activated protein C-binding protein, Anticardiolipin cofactor, Apo-H, Apolipoprotein H, B2GPI, Beta(2)GPI, Beta-2-glycoprotein I

Organism: Homo sapiens
Type: enzyme
Location: Secreted
General function: Involved in eukaryotic cell surface binding
Specific function: Binds to various kinds of negatively charged substances such as heparin, phospholipids, and dextran sulfate. May prevent activation of the intrinsic blood coagulation cascade by binding to phospholipids on the surface of damaged cells
Domains: Sushi (PF00084), Sushi_2 (PF09014)

## Associated metabolites
CL(18:1(11Z)/18:1(11Z)/18:1(11Z)/18:2(9Z,12Z)); CL(18:1(9Z)/18:1(9Z)/18:1(9Z)/18:2(9Z,12Z)); CL(18:2(9Z,12Z)/18:1(11Z)/18:1(11Z)/16:0); CL(18:2(9Z,12Z)/18:1(11Z)/18:1(11Z)/16:1(9Z)); CL(18:2(9Z,12Z)/18:1(11Z)/18:1(9Z)/16:0); CL(18:2(9Z,12Z)/18:1(11Z)/18:1(9Z)/16:1(9Z)); CL(18:2(9Z,12Z)/18:1(9Z)/18:1(11Z)/16:0); CL(18:2(9Z,12Z)/18:1(9Z)/18:1(11Z)/16:1(9Z)); CL(18:2(9Z,12Z)/18:1(9Z)/18:1(9Z)/16:0); CL(18:2(9Z,12Z)/18:1(9Z)/18:1(9Z)/16:1(9Z)); CL(18:2(9Z,12Z)/18:2(9Z,12Z)/18:1(11Z)/16:0); CL(18:2(9Z,12Z)/18:2(9Z,12Z)/18:1(11Z)/16:1(9Z)); CL(18:2(9Z,12Z)/18:2(9Z,12Z)/18:1(11Z)/18:1(11Z)); CL(18:2(9Z,12Z)/18:2(9Z,12Z)/18:1(11Z)/18:1(9Z)); CL(18:2(9Z,12Z)/18:2(9Z,12Z)/18:1(9Z)/16:0); CL(18:2(9Z,12Z)/18:2(9Z,12Z)/18:1(9Z)/16:1(9Z)); CL(18:2(9Z,12Z)/18:2(9Z,12Z)/18:1(9Z)/18:1(11Z)); CL(18:2(9Z,12Z)/18:2(9Z,12Z)/18:1(9Z)/18:1(9Z)); CL(18:2(9Z,12Z)/18:2(9Z,12Z)/18:2(9Z,12Z)/16:0); CL(18:2(9Z,12Z)/18:2(9Z,12Z)/18:2(9Z,12Z)/16:1(9Z)); CL(18:2(9Z,12Z)/18:2(9Z,12Z)/18:2(9Z,12Z)/18:1(11Z)); CL(18:2(9Z,12Z)/18:2(9Z,12Z)/18:2(9Z,12Z)/18:1(9Z)); CL(18:2(9Z,12Z)/18:2(9Z,12Z)/18:2(9Z,12Z)/18:3(6Z,9Z,12Z)); CL(18:2(9Z,12Z)/18:2(9Z,12Z)/18:2(9Z,12Z)/18:3(9Z,12Z,15Z)); CL(18:2(9Z,12Z)/18:2(9Z,12Z)/20:4(5Z,8Z,11Z,14Z)/22:6(4Z,7Z,10Z,13Z,16Z,19Z)); CL(18:2(9Z,12Z)/18:2(9Z,12Z)/20:4(8Z,11Z,14Z,17Z)/22:6(4Z,7Z,10Z,13Z,16Z,19Z)); CL(18:2(9Z,12Z)/20:4(5Z,8Z,11Z,14Z)/20:4(5Z,8Z,11Z,14Z)/20:4(5Z,8Z,11Z,14Z)); CL(18:2(9Z,12Z)/20:4(8Z,11Z,14Z,17Z)/20:4(8Z,11Z,14Z,17Z)/20:4(8Z,11Z,14Z,17Z)); CL(20:1(11Z)/18:2(9Z,12Z)/18:1(11Z)/18:1(11Z)); CL(20:1(11Z)/18:2(9Z,12Z)/18:1(11Z)/18:1(9Z)); CL(20:1(11Z)/18:2(9Z,12Z)/18:1(9Z)/18:1(11Z)); CL(20:1(11Z)/18:2(9Z,12Z)/18:1(9Z)/18:1(9Z)); CL(20:1(11Z)/18:2(9Z,12Z)/18:2(9Z,12Z)/18:1(11Z)); CL(20:1(11Z)/18:2(9Z,12Z)/18:2(9Z,12Z)/18:1(9Z)); CL(20:2(11Z,14Z)/18:2(9Z,12Z)/18:2(9Z,12Z)/18:1(11Z)); CL(20:2(11Z,14Z)/18:2(9Z,12Z)/18:2(9Z,12Z)/18:1(9Z)); CL(20:2(11Z,14Z)/18:2(9Z,12Z)/18:2(9Z,12Z)/18:2(9Z,12Z)); CL(20:3(5Z,8Z,11Z)/18:2(9Z,12Z)/18:2(9Z,12Z)/18:2(9Z,12Z)); CL(20:3(5Z,8Z,11Z)/20:3(5Z,8Z,11Z)/18:2(9Z,12Z)/18:2(9Z,12Z)); CL(20:3(5Z,8Z,11Z)/20:3(8Z,11Z,14Z)/18:2(9Z,12Z)/18:2(9Z,12Z)); CL(20:3(8Z,11Z,14Z)/18:2(9Z,12Z)/18:2(9Z,12Z)/18:2(9Z,12Z)); CL(20:3(8Z,11Z,14Z)/20:3(5Z,8Z,11Z)/18:2(9Z,12Z)/18:2(9Z,12Z)); CL(20:3(8Z,11Z,14Z)/20:3(8Z,11Z,14Z)/18:2(9Z,12Z)/18:2(9Z,12Z)); CL(20:4(5Z,8Z,11Z,14Z)/18:2(9Z,12Z)/18:2(9Z,12Z)/18:2(9Z,12Z)); CL(20:4(5Z,8Z,11Z,14Z)/20:1(11Z)/18:2(9Z,12Z)/18:2(9Z,12Z)); CL(20:4(5Z,8Z,11Z,14Z)/20:2(11Z,14Z)/18:2(9Z,12Z)/18:2(9Z,12Z)); CL(20:4(5Z,8Z,11Z,14Z)/20:3(5Z,8Z,11Z)/18:2(9Z,12Z)/18:2(9Z,12Z)); CL(20:4(5Z,8Z,11Z,14Z)/20:3(8Z,11Z,14Z)/18:2(9Z,12Z)/18:2(9Z,12Z)); CL(20:4(5Z,8Z,11Z,14Z)/20:4(5Z,8Z,11Z,14Z)/18:1(11Z)/18:1(11Z)); CL(20:4(5Z,8Z,11Z,14Z)/20:4(5Z,8Z,11Z,14Z)/18:1(9Z)/18:1(9Z)); CL(20:4(5Z,8Z,11Z,14Z)/20:4(5Z,8Z,11Z,14Z)/18:2(9Z,12Z)/16:0); CL(20:4(5Z,8Z,11Z,14Z)/20:4(8Z,11Z,14Z,17Z)/18:2(9Z,12Z)/16:0); CL(20:4(8Z,11Z,14Z,17Z)/18:2(9Z,12Z)/18:2(9Z,12Z)/18:2(9Z,12Z)); CL(20:4(8Z,11Z,14Z,17Z)/20:1(11Z)/18:2(9Z,12Z)/18:2(9Z,12Z)); CL(20:4(8Z,11Z,14Z,17Z)/20:2(11Z,14Z)/18:2(9Z,12Z)/18:2(9Z,12Z)); CL(20:4(8Z,11Z,14Z,17Z)/20:3(5Z,8Z,11Z)/18:2(9Z,12Z)/18:2(9Z,12Z)); CL(20:4(8Z,11Z,14Z,17Z)/20:3(8Z,11Z,14Z)/18:2(9Z,12Z)/18:2(9Z,12Z)); CL(20:4(8Z,11Z,14Z,17Z)/20:4(5Z,8Z,11Z,14Z)/18:2(9Z,12Z)/16:0); CL(20:4(8Z,11Z,14Z,17Z)/20:4(8Z,11Z,14Z,17Z)/18:1(11Z)/18:1(11Z)); CL(20:4(8Z,11Z,14Z,17Z)/20:4(8Z,11Z,14Z,17Z)/18:1(9Z)/18:1(9Z)); CL(20:4(8Z,11Z,14Z,17Z)/20:4(8Z,11Z,14Z,17Z)/18:2(9Z,12Z)/16:0); CL(22:5(4Z,7Z,10Z,13Z,16Z)/18:2(9Z,12Z)/18:2(9Z,12Z)/18:1(11Z)); CL(22:5(4Z,7Z,10Z,13Z,16Z)/18:2(9Z,12Z)/18:2(9Z,12Z)/18:1(9Z)); CL(22:5(7Z,10Z,13Z,16Z,19Z)/18:2(9Z,12Z)/18:2(9Z,12Z)/18:1(11Z)); CL(22:5(7Z,10Z,13Z,16Z,19Z)/18:2(9Z,12Z)/18:2(9Z,12Z)/18:1(9Z)); CL(22:6(4Z,7Z,10Z,13Z,16Z,19Z)/18:2(9Z,12Z)/18:1(11Z)/16:1(9Z)); CL(22:6(4Z,7Z,10Z,13Z,16Z,19Z)/18:2(9Z,12Z)/18:1(11Z)/18:1(11Z)); CL(22:6(4Z,7Z,10Z,13Z,16Z,19Z)/18:2(9Z,12Z)/18:1(11Z)/18:1(9Z)); CL(22:6(4Z,7Z,10Z,13Z,16Z,19Z)/18:2(9Z,12Z)/18:1(9Z)/16:1(9Z)); CL(22:6(4Z,7Z,10Z,13Z,16Z,19Z)/18:2(9Z,12Z)/18:1(9Z)/18:1(11Z)); CL(22:6(4Z,7Z,10Z,13Z,16Z,19Z)/18:2(9Z,12Z)/18:1(9Z)/18:1(9Z)); CL(22:6(4Z,7Z,10Z,13Z,16Z,19Z)/18:2(9Z,12Z)/18:2(9Z,12Z)/16:1(9Z)); CL(22:6(4Z,7Z,10Z,13Z,16Z,19Z)/18:2(9Z,12Z)/18:2(9Z,12Z)/18:1(11Z)); CL(22:6(4Z,7Z,10Z,13Z,16Z,19Z)/18:2(9Z,12Z)/18:2(9Z,12Z)/18:1(9Z)); CL(22:6(4Z,7Z,10Z,13Z,16Z,19Z)/18:2(9Z,12Z)/18:2(9Z,12Z)/18:2(9Z,12Z)); CL(22:6(4Z,7Z,10Z,13Z,16Z,19Z)/20:2(11Z,14Z)/18:2(9Z,12Z)/18:2(9Z,12Z)); CL(22:6(4Z,7Z,10Z,13Z,16Z,19Z)/20:3(5Z,8Z,11Z)/18:2(9Z,12Z)/18:1(11Z)); CL(22:6(4Z,7Z,10Z,13Z,16Z,19Z)/20:3(5Z,8Z,11Z)/18:2(9Z,12Z)/18:1(9Z)); CL(22:6(4Z,7Z,10Z,13Z,16Z,19Z)/20:3(5Z,8Z,11Z)/18:2(9Z,12Z)/18:2(9Z,12Z)); CL(22:6(4Z,7Z,10Z,13Z,16Z,19Z)/20:3(8Z,11Z,14Z)/18:2(9Z,12Z)/18:1(11Z)); CL(22:6(4Z,7Z,10Z,13Z,16Z,19Z)/20:3(8Z,11Z,14Z)/18:2(9Z,12Z)/18:1(9Z)); CL(22:6(4Z,7Z,10Z,13Z,16Z,19Z)/20:3(8Z,11Z,14Z)/18:2(9Z,12Z)/18:2(9Z,12Z)); CL(22:6(4Z,7Z,10Z,13Z,16Z,19Z)/20:4(5Z,8Z,11Z,14Z)/18:3(6Z,9Z,12Z)/18:2(9Z,12Z)); CL(22:6(4Z,7Z,10Z,13Z,16Z,19Z)/20:4(5Z,8Z,11Z,14Z)/18:3(9Z,12Z,15Z)/18:2(9Z,12Z)); CL(22:6(4Z,7Z,10Z,13Z,16Z,19Z)/20:4(8Z,11Z,14Z,17Z)/18:3(6Z,9Z,12Z)/18:2(9Z,12Z)); CL(22:6(4Z,7Z,10Z,13Z,16Z,19Z)/20:4(8Z,11Z,14Z,17Z)/18:3(9Z,12Z,15Z)/18:2(9Z,12Z)); CL(22:6(4Z,7Z,10Z,13Z,16Z,19Z)/22:6(4Z,7Z,10Z,13Z,16Z,19Z)/18:2(9Z,12Z)/18:2(9Z,12Z)); CL(18:1(11Z)/18:1(11Z)/18:1(11Z)/18:1(11Z)); CL(18:1(9Z)/18:1(9Z)/18:1(9Z)/18:1(9Z)); CL(18:2(9Z,12Z)/18:2(9Z,12Z)/18:2(9Z,12Z)/18:2(9Z,12Z)); CL(20:4(5Z,8Z,11Z,14Z)/20:3(5Z,8Z,11Z)/18:2(9Z,12Z)/16:1(9Z)); CL(20:4(5Z,8Z,11Z,14Z)/20:3(8Z,11Z,14Z)/18:2(9Z,12Z)/16:1(9Z)); CL(20:4(8Z,11Z,14Z,17Z)/20:3(5Z,8Z,11Z)/18:2(9Z,12Z)/16:1(9Z)); CL(20:4(8Z,11Z,14Z,17Z)/20:3(8Z,11Z,14Z)/18:2(9Z,12Z)/16:1(9Z)); D-Mannose; Dextran

## References
PMID 19159218, PMID 14702039, PMID 15489334, PMID 16335952, PMID 14760718, PMID 16740002, PMID 15084671, PMID 19838169, PMID 1650181, PMID 1655523, PMID 1748314, PMID 1339416, PMID 1777418, PMID 9914524, PMID 6587378, PMID 1602135, PMID 2349221, PMID 11250549, PMID 1426288, PMID 9155091, PMID 10508150, PMID 10562535, PMID 8099061, PMID 9225969, PMID 9063752